Organism: Homo sapiens

Ligands in cell-cell communication lists:
FURIN (Furin): listed by NicheNet v2

Receptor: SORCS1
Protein name: VPS10 domain-containing receptor SorCS1